Rifabutin
Homo sapiens, Comparative Toxicogenomics Database, MeSH D017828

Rifabutin results in increased expression of mRNA:
- ABCB1 (PMID 37285043)
- CYP3A4 (PMID 16837568)

Rifabutin results in decreased activity of protein:
- ABCB11 (PMID 20829430)

Rifabutin affects the activity of protein:
- CYP3A4 (PMID 37285043)

Rifabutin results in increased activity of protein:
- NR1I2 (PMID 37285043)

Interactions in context:
- AADAC mRNA affects the reaction [Rifabutin results in increased expression of CYP3A4 mRNA] (PMID 21856291)
- AADAC protein results in decreased acetylation of Rifabutin (PMID 21856291)
- bis(4-nitrophenyl)phosphate inhibits the reaction [AADAC protein results in decreased acetylation of Rifabutin] (PMID 21856291)
- Isoflurophate inhibits the reaction [AADAC protein results in decreased acetylation of Rifabutin] (PMID 21856291)
- Phenylmethylsulfonyl Fluoride inhibits the reaction [AADAC protein results in decreased acetylation of Rifabutin] (PMID 21856291)
- Physostigmine inhibits the reaction [AADAC protein results in decreased acetylation of Rifabutin] (PMID 21856291)
- Sodium Fluoride inhibits the reaction [AADAC protein results in decreased acetylation of Rifabutin] (PMID 21856291)
